# compound 8ay [PMID: 29589443]
Type: synthetic organic

Targets:
Erythrocyte urea transporter [Slc14a1] (inhibitor, inhibition; pIC50 5.7; rat; PMID 29589443)
Kidney urea transporter [Slc14a2] (inhibitor, inhibition; pIC50 6.8; rat; PMID 29589443)